EC 3.1.3.3: phosphoserine phosphatase (BRENDA) (part 1 of 2)
Reaction: O-phospho-L(or D)-serine + H2O = L(or D)-serine + phosphate
Class: Hydrolases > Acting on ester bonds > Phosphoric-monoester hydrolases
Synonyms: More, phosphatase, phosphoserine, PSP, PSPase, 3-phosphoserine phosphatase, CTD phosphatase fcp1, O-phosphoserine phosphohydrolase, PP1, L-phosphoserine phosphatase, HPSP, phosphoserine:homoserine phosphotransferase, THrH, PSP1, StP, serine/threonine protein phosphatase, SerB PG0653, SerB653, phosphoserine phosphatase, SerB, PSPH, TON_1161, pspA, pspB, SerB2, RsbX, BSU04740, phosphoserine phosphatase RsbX, sigma-B negative effector, RsbU, phosphoserine phosphatase RsbU, BSU04700, RsbP, phosphoserine phosphatase RsbP, yvfP, BSU34110, iPSP1, iPSP2, metal-independent phosphoserine phosphatase, iPSP, metal-independent PSP
BRENDA pathways: degradation of aromatic, nitrogen containing compounds; serine metabolism
KEGG pathways: Aminobenzoate degradation; Biosynthesis of secondary metabolites; Glycine, serine and threonine metabolism; Methane metabolism; Microbial metabolism in diverse environments
MetaCyc pathways: L-serine biosynthesis I

Vidal, Y.; Cassaigne, A.; Neuzil, E. Interactions of aminophosphonates with rat liver phosphoserine phosphatase (1985), Biochem. Soc. Trans., 13, 788-789.
Organisms: Rattus norvegicus
Substrates and products: D-phosphoserine + H2O -> D-Ser + phosphate; L-phosphoserine + H2O -> L-Ser + phosphate
Inhibitors (-): DL-2-Amino-4-phosphonobutyric acid; phosphonoalanine
Source tissue: liver

Garnant, M.K.; Stauffer, G.V. Construction and analysis of plasmids containing the Escherichia coli serB gene (1984), Mol. Gen. Genet., 193, 72-75.
Organisms: Escherichia coli
Natural substrates and products: L-3-phosphoserine + H2O -> L-serine + phosphate (final step in serine biosynthesis)
Substrates and products: L-phosphoserine + H2O -> L-Ser + phosphate
Subunits: x * 38000, SerB gene product, SDS-PAGE
Molecular weight: 38000 Da (x * 38000, SerB gene product, SDS-PAGE)

Paoli, A.; Guiraud, P.; Brunel, C. O-Phosphoserine phosphatase from bovine brain and kidney. High molecular weight forms occurring during the purification (1974), Biochim. Biophys. Acta, 370, 487-497.
Organisms: Bos taurus
Substrates and products: DL-phosphoserine + H2O -> DL-Ser + phosphate
Metals and ions: Mg2+ (required)
Inhibitors (-): N-ethylmaleimide
KM: 0.05 mM for DL-phosphoserine (unassociated enzyme form); 0.1 mM for DL-phosphoserine (associated enzyme form)
Specific activity: 0.13 µmol/min/mg
Source tissue: brain; kidney
Molecular weight: 65000 Da (bovine, gel filtration)
pH optimum: 5.8-6.2 (unassociated enzyme form); 6-6.4 (associated enzyme form)
Purification: partially

Schmidt, L.S.; Sojka, G.A. Enzymes of serine biosynthesis in Rhodopseudomonas capsulata (1973), Arch. Biochem. Biophys., 159, 475-482.
Organisms: Rhodobacter capsulatus
Natural substrates and products: L-3-phosphoserine + H2O -> L-serine + phosphate (final step in serine biosynthesis)
Substrates and products: L-phosphoserine + H2O -> L-Ser + phosphate
Metals and ions: Co2+ (divalent cation required); Mg2+ (required); Mn2+ (divalent cation required)
pH optimum: 6.5-7
Stability: extremely unstable

Bridgers, W.F. Purification of mouse brain phosphoserine phosphohydrolase and phosphotransferase (1969), Arch. Biochem. Biophys., 133, 201-207.
Organisms: Mus musculus
Natural substrates and products: L-3-phosphoserine + H2O -> L-serine + phosphate (final step in serine biosynthesis)
Substrates and products: L-phosphoserine + H2O => L-Ser + phosphate
Inhibitors (-): L-serine
Localisation: cytosol
Molecular weight: 47000 Da (mouse, gel filtration)
pH optimum: 6.3

Knox, W.E.; Herzfeld, A.; Hudson, J. Phosphoserine phosphatase distribution in normal and neoplastic rat tissues (1969), Arch. Biochem. Biophys., 132, 397-403.
Organisms: Rattus norvegicus
Substrates and products: D-phosphoserine + H2O -> D-Ser + phosphate; L-phosphoserine + H2O -> L-Ser + phosphate
Inhibitors (-): L-serine (inhibition of L-phosphoserine hydrolysis)
KM: 0.05 mM for L-phosphoserine (liver enzyme); 0.056 mM for L-phosphoserine (tumor cell enzyme); 0.8 mM for D-phosphoserine (tumor cell enzyme); 1.2 mM for D-phosphoserine (liver enzyme)
Source tissue: liver
Storage: -9°C, stable for several months

Bridgers, W.F. Mouse brain phosphoserine phosphohydrolase and phosphotransferase (1967), J. Biol. Chem., 242, 2080-2085.
Organisms: Mus musculus
Substrates and products: L-phosphoserine + H2O -> L-Ser + phosphate
Inhibitors (-): D-serine; glycine; L-alanine; L-serine; not inhibitory: ethanolamine, L-Thr, L-Asp, L-Phe, beta-alanine
KM: 0.02 mM for L-phosphoserine
Localisation: cytosol
pH optimum: 6.2
Purification: partially, copurifies with serine phosphotransferase

Byrne, W.L. Glucose 6-phosphatase and phosphoserine phosphatase (1961), The Enzymes, 3rd Ed. (Boyer, P. D. , ed. ), 5, 73-78.
Organisms: Gallus gallus, Rattus norvegicus
Substrates and products: D-phosphoserine + H2O -> D-Ser + phosphate [Gallus gallus, Rattus norvegicus]; L-phosphoserine + H2O -> L-Ser + phosphate [Gallus gallus, Rattus norvegicus]
Inhibitors (-): D-alanine [Gallus gallus]; D-serine [Gallus gallus]; glycine [Gallus gallus]; L-alanine [Gallus gallus]; L-serine [Gallus gallus, Rattus norvegicus]
KM: 0.058 mM for L-phosphoserine [Gallus gallus]; 4.2 mM for D-phosphoserine [Gallus gallus]
pH optimum: 6.5-7 [Gallus gallus]

Kearney, P.; Holloway, B.W. Regulation and routes of biosynthesis of serine and arginine in Methylophilus methylotrophus AS1 (1987), FEMS Microbiol. Lett., 42, 109-112.
Organisms: Methylophilus methylotrophus, Rattus norvegicus
Substrates and products: DL-phosphoserine + H2O -> DL-Ser + phosphate [Methylophilus methylotrophus]
Inhibitors (-): L-serine [Rattus norvegicus]
pH optimum: 7.5 [Methylophilus methylotrophus]
Purification: partially [Rattus norvegicus]

Neuhaus, F.C.; Byrne, W.L. Metabolism of phosphoserine. II. Purification and properties of O-phosphoserine phosphatase (1959), J. Biol. Chem., 234, 113-121.
Organisms: Gallus gallus
Substrates and products: 4-nitrophenylphosphate + H2O -> 4-nitrophenol + phosphate; D-phosphoserine + H2O -> D-Ser + phosphate; DL-phosphoserine + H2O -> DL-Ser + phosphate; L-phosphoserine + H2O -> L-Ser + phosphate
Metals and ions: Co2+ (divalent cation required); Fe2+ (can substitute for Mg2+ in activation); Mg2+ (required); Ni2+ (can substitute for Mg2+ in activation); Zn2+ (can substitute for Mg2+ in activation)
Inhibitors (-): Ca2+; Cd2+; Cu2+; F-; iodoacetate; p-chloromercuribenzoate
KM: 0.058 mM for L-phosphoserine; 0.11 mM for DL-phosphoserine; 4.2 mM for D-phosphoserine
Specific activity: 0.018 µmol/min/mg
Source tissue: liver
pH optimum: 5-6.6
Purification: partially

Walton, N.J.; Woolhouse, H.W. Enzymes of serine and glycine metabolism in leaves and non-photosynthetic tissues of Pisum sativum L. (1986), Planta, 167, 119-128.
Organisms: Pisum sativum
Substrates and products: DL-phosphoserine + H2O => DL-Ser + phosphate
Source tissue: cotyledon; leaf; root

Germano, G.J.; Andersen, K.E. Serine biosynthesis in Desulfovibrio desulfuricans (1969), J. Bacteriol., 99, 893-894.
Organisms: Desulfovibrio desulfuricans
Natural substrates and products: L-3-phosphoserine + H2O -> L-serine + phosphate (final step in serine biosynthesis)
Substrates and products: DL-phosphoserine + H2O -> DL-Ser + phosphate

Ho, C.L.; Noji, M.; Saito, K. Plastidic pathway of serine biosynthesis. Molecular cloning and expression of 3-phosphoserine phosphatase from Arabidopsis thaliana (1999), J. Biol. Chem., 274, 11007-11012.
Organisms: Arabidopsis thaliana
Protein: PSP (O82796)
Natural substrates and products: L-3-phosphoserine + H2O -> L-serine + phosphate (biosynthesis of serine, terminal enzyme in the plastidic pathway)
Substrates and products: L-phosphoserine + H2O -> L-Ser + phosphate
Inhibitors (-): glycine (not inhibitory); L-serine
KM: 3.5 mM for L-3-phosphoserine
Specific activity: 3 µmol/min/mg
Localisation: plastid
Source tissue: seedling
Subunits: x * 37000, SDS-PAGE
Molecular weight: 37000 Da (x * 37000, SDS-PAGE)

Shetty, V.; Shetty, K.T. Phosphoserine phosphatase of human brain: partial purification, characterization, regional distribution, and effect of certain modulators including psychoactive drugs (1991), Neurochem. Res., 16, 1203-1210.
Organisms: Homo sapiens
Substrates and products: beta-glycerophosphate + H2O -> glycerol + phosphate; D-fructose 6-phosphate + H2O -> D-fructose + phosphate; D-phosphoserine + H2O -> D-Ser + phosphate; L-phosphoserine + H2O -> L-Ser + phosphate; O-phospho-L-tyrosine + H2O -> L-Tyr + phosphate
Metals and ions: Cu2+ (activation)
Activators (+): Chlordiazepoxide (activation); diazepam (activation); sucrose (activation)
Inhibitors (-): Ca2+; chlorpromazine; F-; Mn2+; Trifluorperazine; vanadate
KM: 0.036 mM for L-phosphoserine; 0.1 mM for D-phosphoserine
Source tissue: brain (cortex, brain stem, cerebellum, striatum, thalamus hippocampus)
pH optimum: 5.6-6.6
Purification: partially

Wood, P.L.; Hawkinson, J.E.; Goodenough, D.B. Formation of D-serine from L-phosphoserine in brain synaptosomes (1996), J. Neurochem., 67, 1485-1490.
Organisms: Rattus norvegicus
Substrates and products: D-phosphoserine + H2O -> D-Ser + phosphate

Hawkinson, J.E.; Acosta-Burruel, M.; Ta, N.D.; Wood, P.L. Novel phosphoserine phosphatase inhibitors (1997), Eur. J. Pharmacol., 337, 315-324.
Organisms: Rattus norvegicus
Substrates and products: D-phosphoserine + H2O -> D-Ser + phosphate; L-phosphoserine + H2O -> L-Ser + phosphate
Inhibitors (-): D-2-amino-3-phosphonopropionic acid; F-; Glycerophosphorylcholine; hexadecylphosphocholine; L-2-amino-3-phosphonopropionic acid; L-serine; N-ethylmaleimide; p-chloromercuriphenylsulfonate; phosphorylcholine
Purification: partially

Peeraer, Y.; Rabijns, A.; Verboven, C.; Collet, J.F.; Van Schaftingen, E.; De Ranter, C. Purification, crystallization and preliminary X-ray diffraction analysis of human phosphoserine phosphatase (2002), Acta Crystallogr. Sect. D, 58, 133-134.
Organisms: Homo sapiens
Crystal structure: hanging-drop vapour diffusion method

Peeraer, Y.; Rabijns, A.; Verboven, C.; Collet, J.F.; Van Schaftingen, E.; De Ranter, C. High-resolution structure of human phosphoserine phosphatase in open conformation (2003), Acta Crystallogr. Sect. D, 59, 971-977.
Organisms: Homo sapiens
Natural substrates and products: L-O-phosphoserine + H2O -> L-serine + phosphate (enzyme is responsible for the third and final step of the L-serine biosynthetic pathway)
Substrates and products: L-O-phosphoserine + H2O -> L-serine + phosphate
Metals and ions: Mg2+ (dependent on)
Crystal structure: hanging drop vapour-diffusion method. A resolution of 1.53 A provides a detailed model of the active site in a completely open conformation and the water molecules bound to it
Names used: HPSP

Nishiyama, T.; Sakemi, H.; Sumi, H.; Tokunaga, S.; Doi, K.; Ogata, S. A chromosomal locus encoding a phosphoserine phosphatase- and a truncated MinD-like protein affects differentiation in Streptomyces azureus ATCC14921 (2000), FEMS Microbiol. Lett., 190, 133-139.
Organisms: Streptomyces azureus
Protein: ATCC 14921
Organism: ATCC14921

Kim, H.Y.; Heo, Y.S.; Kim, J.H.; Park, M.H.; Moon, J.; Kim, E.; Kwon, D.; Yoon, J.; Shin, D.; Jeong, E.J.; Park, S.Y.; Lee, T.G.; Jeon, Y.H.; Ro, S.; Cho, J.M.; Hwang, K.Y. Molecular basis for the local conformational rearrangement of human phosphoserine phosphatase (2002), J. Biol. Chem., 277, 46651-46658.
Organisms: Homo sapiens
Substrates and products: L-phosphoserine + H2O -> L-serine + phosphate
Source tissue: lymphocyte
Variants: E29D (less than 5% of the activity of wild-type enzyme with L-phosphoserine as substrate); E29Q (inactive mutant enzyme); N133A (about 25% of the activity of wild-type enzyme with L-phosphoserine as substrate); N133D (about 130% of the activity of wild-type enzyme with L-phosphoserine as substrate); R202A (inactive mutant enzyme); R202K (less than 5% of the activity of wild-type enzyme with L-phosphoserine as substrate); R65A (inactive mutant enzyme); R65K (inactive mutant enzyme); S23A (about 50% of the activity of wild-type enzyme with L-phosphoserine as substrate); S23T (about 20% of the activity of wild-type enzyme with L-phosphoserine as substrate); T182S (about 5% of the activity of wild-type enzyme with L-phosphoserine as substrate); T182V (about 75% of the activity of wild-type enzyme with L-phosphoserine as substrate)
Crystal structure: hanging-drop vapour-diffusion method

Singh, S.K.; Yang, K.; Karthikeyan, S.; Huynh, T.; Zhang, X.; Phillips, M.A.; Zhang, H. The thrH gene product of Pseudomonas aeruginosa is a dual activity enzyme with a novel phosphoserine:homoserine phosphotransferase activity (2004), J. Biol. Chem., 279, 13166-13173.
Organisms: Pseudomonas aeruginosa
Substrates and products: L-phosphoserine + H2O -> L-serine + phosphate
KM: 0.207 mM for L-phosphoserine (pH 8.0, 30°C)
kcat: 804 s-1 for L-phosphoserine (pH 8.0, 30°C)
Crystal structure: hanging-drop vapour diffsuion method
Names used: phosphoserine:homoserine phosphotransferase; THrH

Wang, W.; Cho, H.S.; Kim, R.; Jancarik, J.; Yokota, H.; Nguyen, H.H.; Grigoriev, I.V.; Wemmer, D.E.; Kim, S.H. Structural characterization of the reaction pathway in phosphoserine phosphatase: crystallographic "snapshots" of intermediate states (2002), J. Mol. Biol., 319, 421-431.
Organisms: Methanocaldococcus jannaschii
Protein: MJ1594 (Q58989)
Crystal structure: high-resolution, 1.5-1.9 A structures which define the open state prior to substrate binding, the complex with phosphoserine substrate bound, and the complex with AlF3, a transition-state analog for the phospho-transfer steps in the reaction
Names used: PSP

Heese, K.; Nagai, Y.; Sawada, T. Induction of rat L-phosphoserine phosphatase by amyloid-beta (1-42) is inhibited by interleukin-11 (2000), Neurosci. Lett., 288, 37-40.
Organisms: Rattus norvegicus
Natural substrates and products: the enzyme may play a role in altered neuronal function in Alzheimers disease via enhancing glutamate-induced neurotoxicity by D-serine and the IL-11 receptor system
Source tissue: neuron
Names used: L-phosphoserine phosphatase

Wang, W.; Kim, R.; Jancarik, J.; Yokota, H.; Kim, S.H. Crystal structure of phosphoserine phosphatase from Methanococcus jannaschii, a hyperthermophile, at 1.8 A resolution (2001), Structure, 9, 65-71.
Organisms: Methanocaldococcus jannaschii
Crystal structure: hanging-drop vapor-diffusion method, crystal structure determined at 1.8 A resolution

Peeraer, Y.; Rabijns, A.; Collet, J.F.; Van Schaftingen, E.; De Ranter, C. How calcium inhibits the magnesium-dependent enzyme human phosphoserine phosphatase (2004), Eur. J. Biochem., 271, 3421-3427.
Organisms: Homo sapiens
Metals and ions: Mg2+
Inhibitors (-): Ca2+ (inhibition even in presence of Mg2+, replacement of sixfold coordinated Mg2+ in active site by Ca2+ results in sevenfold coordinated metal ion, explaining the inhibitory effect of Ca2+)
Crystal structure: replacement of sixfold coordinated Mg2+ in active site by Ca2+ results in sevenfold coordinated metal ion, explaining the inhibitory effect of Ca2+

Proudfoot, M. corresponding Author: Dr. Alexander Yakunin, C.H. Best Institute, 112 College St. Room 72, Toronto On M5G 1L6, Canada (2007), Private Communication, 10, 1-1.
Organisms: Saccharomyces cerevisiae
Protein: SER2 (P42941)
Natural substrates and products: O-phospho-L-serine + H2O -> L-serine + phosphate
Substrates and products: L-O-phospho-serine + H2O -> L-serine + phosphate; p-nitrophenyl phosphate + H2O -> p-nitrophenol + phosphate
Metals and ions: Mg2+; Mn2+
Specific activity: 5.3 µmol/min/mg (substrate L-O-phosphoserine, presence of 1 mM Mn2+); 17.3 µmol/min/mg (substrate L-O-phosphoserine, presence of 5 mM Mg2+)
pH optimum: 7
Temperature optimum: 37 °C
Stability: stable

Tribble, G.D.; Mao, S.; James, C.E.; Lamont, R.J. A Porphyromonas gingivalis haloacid dehalogenase family phosphatase interacts with human phosphoproteins and is important for invasion (2006), Proc. Natl. Acad. Sci. USA, 103, 11027-11032.
Organisms: Porphyromonas gingivalis
Substrates and products: glycerinaldehyde-3-phosphate-dehydrogenase + H2O -> ?; heat-shock protein 90 + H2O -> ?; L-phosphoserine + H2O -> L-Ser + phosphate; L-phosphothreonine + H2O -> L-Thr + phosphate; O-phospho-L-tyrosine + H2O -> L-Tyr + phosphate
Inhibitors (-): EDTA; Na3VO4; NaF; okadaic acid
IC50: 0.005 mM for okadaic acid (IC50: above 0.005 mM, at 30°C, in 50 mM Tris (pH 7.5), with 5 mM MgCl2); 1.3 mM for Na3VO4 (at 30°C, in 50 mM Tris (pH 7.5), with 5 mM MgCl2); 4.4 mM for EDTA (at 30°C, in 50 mM Tris (pH 7.5), with 5 mM MgCl2); 5.9 mM for NaF (at 30°C, in 50 mM Tris (pH 7.5), with 5 mM MgCl2)
KM: 0.047 mM for L-phosphotyrosine (at 30°C, in 50 mM Tris (pH 7.5), with 5 mM MgCl2); 0.117 mM for L-phosphothreonine (at 30°C, in 50 mM Tris (pH 7.5), with 5 mM MgCl2); 2.041 mM for L-phosphoserine (at 30°C, in 50 mM Tris (pH 7.5), with 5 mM MgCl2)
kcat: 0.00003 s-1 for L-phosphotyrosine (at 30°C, in 50 mM Tris (pH 7.5), with 5 mM MgCl2); 0.0004 s-1 for L-phosphothreonine (at 30°C, in 50 mM Tris (pH 7.5), with 5 mM MgCl2); 1.508 s-1 for L-phosphoserine (at 30°C, in 50 mM Tris (pH 7.5), with 5 mM MgCl2); 2.94 s-1 for L-phosphoserine (at 30°C, in 50 mM Tris (pH 7.5), with 5 mM MgCl2)
Variants: D198N (9% activity of the wild type enzyme)
Cloning: expressed in Escherichia coli strain DH5alpha
Purification: BioLogic DuoFlow chromatography system loaded with an IMAC column
Names used: SerB PG0653; SerB653 (is a HAD-family phosphatase)

Nakano, I.; Dougherty, J.D.; Kim, K.; Klement, I.; Geschwind, D.H.; Kornblum, H.I. Phosphoserine phosphatase is expressed in the neural stem cell niche and regulates neural stem and progenitor cell proliferation (2007), Stem Cells, 25, 1975-1984.
Organisms: Mus musculus
Substrates and products: L-phosphoserine + H2O -> L-Ser + phosphate
Source tissue: astrocyte; brain (highly expressed in periventricular neural progenitors in the embryonic brain); brain cortex; ependymoma cell
Names used: PSP

Baxter, N.J.; Blackburn, G.M.; Marston, J.P.; Hounslow, A.M.; Cliff, M.J.; Bermel, W.; Williams, N.H.; Hollfelder, F.; Wemmer, D.E.; Waltho, J.P. Anionic charge is prioritized over geometry in aluminum and magnesium fluoride transition state analogs of phosphoryl transfer enzymes (2008), J. Am. Chem. Soc., 130, 3952-3958.
Organisms: Methanocaldococcus jannaschii
Protein: MJ1594 (Q58989)
Metals and ions: Al3+ (at near-physiological ratios of aluminum to magnesium, aluminum can dominate over magnesium in the enzyme-metal fluoride inhibitory TSA complexes, aluminium is the more likely origin of some of the physiological effects of fluoride); Mg2+ (at near-physiological ratios of aluminum to magnesium, aluminum can dominate over magnesium in the enzyme-metal fluoride inhibitory TSA complexes)
Specific activity: aluminum fluoride transition state analogs (TSA) complexes analyzed, NMR spectra indicated, pH titration, chemical shifts of the 19F NMR resonances not markedly affected by pH
pH range: 6.4-9.2 (fluoride chemical shifts constant throughout the pH range examined)
Names used: PSP

Antflick, J.E.; Baker, G.B.; Hampson, D.R. The effects of a low protein diet on amino acids and enzymes in the serine synthesis pathway in mice (2009), Amino Acids, 39, 145-153.
Organisms: Mus musculus, Mus musculus C57BL/6
Protein: Psph (Q99LS3) (C57BL/6) [Mus musculus, Mus musculus C57BL/6]
Expression: up-regulated (in liver in response to a low protein diet) [Mus musculus]
Source tissue: brain [Mus musculus]; kidney [Mus musculus]; liver [Mus musculus]
Names used: phosphoserine phosphatase [Mus musculus]

Antflick, J.E.; Vetiska, S.; Baizer, J.S.; Yao, Y.; Baker, G.B.; Hampson, D.R. L-Serine-O-phosphate in the central nervous system (2009), Brain Res., 1300, 1-13.
Organisms: Rattus norvegicus
Protein: Psph (Q5M819)
Source tissue: cerebellum; forebrain; heart; intestine; kidney; liver; lung; spleen
Subunits: x * 25000, Western blot analysis
Molecular weight: 25000 Da (x * 25000, Western blot analysis)
Cloning: expressed in Escherichia coli BL21(DE3) Gold pLysS and in HEK-293 cell
Names used: phosphoserine phosphatase

Pollari, S.; Kaekoenen, S.M.; Edgren, H.; Wolf, M.; Kohonen, P.; Sara, H.; Guise, T.; Nees, M.; Kallioniemi, O. Enhanced serine production by bone metastatic breast cancer cells stimulates osteoclastogenesis (2011), Breast Cancer Res. Treat., 125, 421-430.
Organisms: Homo sapiens
Substrates and products: L-3-phosphoserine + H2O -> L-serine + phosphate
Expression: up-regulated (in MDA-MB-231(SA) cell)
Source tissue: MDA-MB-231 cell
Names used: phosphoserine phosphatase

Bainbridge, B.; Verma, R.K.; Eastman, C.; Yehia, B.; Rivera, M.; Moffatt, C.; Bhattacharyya, I.; Lamont, R.J.; Kesavalu, L. Role of Porphyromonas gingivalis phosphoserine phosphatase enzyme SerB in inflammation, immune response, and induction of alveolar bone resorption in rats (2010), Infect. Immun., 78, 4560-4569.
Organisms: Porphyromonas gingivalis
Function: malfunction (in a rat model of periodontal disease using a SerB mutant strain it is shown that the SerB phosphatase of Porphyromonas gingivalis is required for maximal alveolar bone resorption, and in the absence of SerB, more polymorphonuclear neutrophils are recruited into the gingival tissues)
Names used: phosphoserine phosphatase; SerB

Bachelor, M.A.; Lu, Y.; Owens, D.M. L-3-Phosphoserine phosphatase (PSPH) regulates cutaneous squamous cell carcinoma proliferation independent of L-serine biosynthesis (2011), J. Dermatol. Sci., 63, 164-172.
Organisms: Homo sapiens
Function: malfunction (knock down of PSPH dramatically diminishes squamous cell carcinoma cell proliferation and cyclin D1 levels in the presence of exogenous of L-serine production suggesting a non-canonical role for PSPH in epithelial carcinogenesis)
Expression: up-regulated (highly induced in squamous cell carcinoma)
Localisation: cytoplasm (cytoplasmic protein in keratinocytes that primarily localizes to endosomes)
Source tissue: keratinocyte; skin; squamous cell carcinoma cell (highly induced in squamous cell carcinoma)
Subunits: homodimer
Names used: PSPH

Cho, H.; Wang, W.; Kim, R.; Yokota, H.; Damo, S.; Kim, S.H.; Wemmer, D.; Kustu, S.; Yan, D. BeF(3)(-) acts as a phosphate analog in proteins phosphorylated on aspartate: structure of a BeF(3)(-) complex with phosphoserine phosphatase (2001), Proc. Natl. Acad. Sci. USA, 98, 8525-8530.
Organisms: Methanocaldococcus jannaschii, Methanocaldococcus jannaschii DSM 2661
Protein: MJ1594 (Q58989) [Methanocaldococcus jannaschii, Methanocaldococcus jannaschii DSM 2661]
Inhibitors (-): BeF3- (at 50°C, the hydrolytic activity of is markedly inhibited (more than 95%) in the presence of both BeCl2 and NaF. The latter is provided at concentrations that yield predominantly BeF3- in situ. Either BeCl2 or NaF alone has a much smaller inhibitory effect (35 or 20%, respectively). Similar inhibition by BeF3- is observed at room temperature or at 70°C) [Methanocaldococcus jannaschii]
Crystal structure: crystals are grown by using the hanging drop vapor diffusion method with seeding.1.5 A resolution the X-ray crystal structure of the complex of BeF3 2 with phosphoserine phosphatase. The structure is comparable to that of a phosphoenzyme intermediate: BeF3- is bound to Asp11 with the tetrahedral geometry of a phosphoryl group, is coordinated to Mg2+, and is bound to residues surrounding the active site that are conserved in the haloacid dehalogenase (HAD) superfamily [Methanocaldococcus jannaschii]
Names used: PSP [Methanocaldococcus jannaschii]

Jung, T.Y.; Kim, Y.S.; Oh, B.H.; Woo, E. Identification of a novel ligand binding site in phosphoserine phosphatase from the hyperthermophilic archaeon Thermococcus onnurineus (2013), Proteins, 81, 819-829.
Organisms: Thermococcus onnurineus
Protein: TON_1161 (B6YX36)
Natural substrates and products: O-phospho-L-serine + H2O => L-serine + phosphate (the enzyme catalyzes the final and irreversible step of L-serine synthesis)
Substrates and products: O-phospho-L-serine + H2O => L-serine + phosphate
Inhibitors (-): 1-(3-sulfopropyl)pyridin-1-ium
KM: 0.081 mM for O-phospho-L-serine (pH 6.5, 65°C); 0.088 mM for O-phospho-L-serine (pH 6.5, 37°C); 0.1 mM for O-phospho-L-serine (pH 6.5, 65°C, in presence of 20 mM 3-(1-pyridinio)-1-propanesulfonate); 0.14 mM for O-phospho-L-serine (pH 6.5, 65°C, in presence of 100 mM 3-(1-pyridinio)-1-propanesulfonate); 0.181 mM for O-phospho-L-serine (pH 6.5, 65°C, in presence of 200 mM 3-(1-pyridinio)-1-propanesulfonate)
kcat: 0.0073 s-1 for O-phospho-L-serine (pH 6.5, 37°C); 0.143 s-1 for O-phospho-L-serine (pH 6.5, 65°C); 0.168 s-1 for O-phospho-L-serine (pH 6.5, 65°C, in presence of 20 mM 3-(1-pyridinio)-1-propanesulfonate); 0.179 s-1 for O-phospho-L-serine (pH 6.5, 65°C, in presence of 100 mM 3-(1-pyridinio)-1-propanesulfonate); 0.182 s-1 for O-phospho-L-serine (pH 6.5, 65°C, in presence of 200 mM 3-(1-pyridinio)-1-propanesulfonate)
kcat/KM: 0.0824 mM-1 s-1 for O-phospho-L-serine (pH 6.5, 37°C); 1.01 mM-1 s-1 for O-phospho-L-serine (pH 6.5, 65°C, in presence of 200 mM 3-(1-pyridinio)-1-propanesulfonate); 1.32 mM-1 s-1 for O-phospho-L-serine (pH 6.5, 65°C, in presence of 100 mM 3-(1-pyridinio)-1-propanesulfonate); 1.69 mM-1 s-1 for O-phospho-L-serine (pH 6.5, 65°C, in presence of 20 mM 3-(1-pyridinio)-1-propanesulfonate); 1.81 mM-1 s-1 for O-phospho-L-serine (pH 6.5, 65°C)
pH optimum: 6.5 (assay at)
Temperature optimum: 65 °C
Temperature range: 60-75 °C (60°C: about 50% of maximal activity, 75°C: about 75% of maximal activity)
Crystal structure: sitting drop method at 18 °C, crystal structure of the enzyme at 1.8 A resolution
Cloning: expression in Escherichia coli
Names used: PSP; TON_1161 (locus name)

Chiba, Y.; Horita, S.; Ohtsuka, J.; Arai, H.; Nagata, K.; Igarashi, Y.; Tanokura, M.; Ishii, M. Crystallization and preliminary X-ray diffraction analysis of a novel type of phosphoserine phosphatase from Hydrogenobacter thermophilus TK-6 (2012), Acta Crystallogr. Sect. F, 68, 911-913.
Organisms: Hydrogenobacter thermophilus, Hydrogenobacter thermophilus TK-6 / IAM 12695
Protein: pspA (D3DFG8) [Hydrogenobacter thermophilus, Hydrogenobacter thermophilus TK-6 / IAM 12695]
Crystal structure: two diffraction data sets with resolution ranges of 45.0-2.50 and 45.0-1.50 A. The space group of the crystal is orthorhombic P212121, with unit-cell parameters a = 49.8, b = 73.6, c = 124.3 A [Hydrogenobacter thermophilus]
Cloning: expression in Escherichia coli [Hydrogenobacter thermophilus]
Names used: PP1 [Hydrogenobacter thermophilus]; pspA [Hydrogenobacter thermophilus]

Chiba, Y.; Oshima, K.; Arai, H.; Ishii, M.; Igarashi, Y. Discovery and analysis of cofactor-dependent phosphoglycerate mutase homologs as novel phosphoserine phosphatases in Hydrogenobacter thermophilus (2012), J. Biol. Chem., 287, 11934-11941.
Organisms: Hydrogenobacter thermophilus, Hydrogenobacter thermophilus DSM 6534
Protein: pspA (D3DFG8), pspB (D3DFP8) (pspB (D3DFP8): isoform pspB) [Hydrogenobacter thermophilus, Hydrogenobacter thermophilus DSM 6534]
Substrates and products: L-phosphoserine + H2O -> L-serine + phosphate (product: strict substrate specificity for L-phosphoserine) [Hydrogenobacter thermophilus, Hydrogenobacter thermophilus DSM 6534]; poor substrates: D-phosphoserine, DL-phosphothreonine, 3-phosphoglycerate, 4-nitrophenylphosphate, and fructose-6-phosphate. Enzyme does not display phosphoglycerate mutase activity [Hydrogenobacter thermophilus, Hydrogenobacter thermophilus DSM 6534]
Metals and ions: no divalent metal ion required [Hydrogenobacter thermophilus]
Inhibitors (-): not inhibitory: EDTA at 10 mM; not inhibitory: EDTA at 10 mM [Hydrogenobacter thermophilus]
KM: 1.5 mM for L-phosphoserine (pH 8.0, 70°C) [Hydrogenobacter thermophilus]; 1.6 mM for L-phosphoserine (pH 8.0, 70°C) [Hydrogenobacter thermophilus]
Specific activity: 28 µmol/min/mg (substrate L-phosphoserine, pH 8.0, 70°C) [Hydrogenobacter thermophilus]; 58 µmol/min/mg (substrate L-phosphoserine, pH 8.0, 70°C) [Hydrogenobacter thermophilus]
Subunits: dimer (1 * 24500, protein PspA, plus 1 * 24000, protein PspB, SDS-PAGE) [Hydrogenobacter thermophilus]; dimer (2 * 24300, SDS-PAGE) [Hydrogenobacter thermophilus]
Molecular weight: 24000 Da (1 * 24500, protein PspA, plus 1 * 24000, protein PspB, SDS-PAGE) [Hydrogenobacter thermophilus]; 24300 Da (2 * 24300, SDS-PAGE) [Hydrogenobacter thermophilus]; 24500 Da (1 * 24500, protein PspA, plus 1 * 24000, protein PspB, SDS-PAGE) [Hydrogenobacter thermophilus]; 37000 Da (gel filtration) [Hydrogenobacter thermophilus]; 46000 Da (gel filtration) [Hydrogenobacter thermophilus]
Cloning: expression in Escherichia coli [Hydrogenobacter thermophilus]
Names used: pspA [Hydrogenobacter thermophilus]; pspB [Hydrogenobacter thermophilus]

Chiba, Y.; Horita, S.; Ohtsuka, J.; Arai, H.; Nagata, K.; Igarashi, Y.; Tanokura, M.; Ishii, M. Structural units important for activity of a novel-type phosphoserine phosphatase from Hydrogenobacter thermophilus TK-6 revealed by crystal structure analysis (2013), J. Biol. Chem., 288, 11448-11458.
Organisms: Hydrogenobacter thermophilus, Hydrogenobacter thermophilus DSM 6534
Protein: pspA (D3DFG8) [Hydrogenobacter thermophilus, Hydrogenobacter thermophilus DSM 6534]
Substrates and products: L-phosphoserine + H2O -> L-serine + phosphate [Hydrogenobacter thermophilus, Hydrogenobacter thermophilus DSM 6534]
Variants: delI211 50fold decrease in catalytic efficiency [Hydrogenobacter thermophilus]; delVal2-I211 400fold decrease in catalytic efficiency [Hydrogenobacter thermophilus]; H85A almost complete loss of activity [Hydrogenobacter thermophilus]; H9A almost complete loss of activity [Hydrogenobacter thermophilus]
Crystal structure: apo-form and in complex with its substrate L-phosphoserine, to 1.5 A and 1.8 A resolution, respectively. In the crystal structure of the enzyme-substrate complex, oxygen atoms of the carboxyl group of L-phosphoserine form hydrogen bonds with main-chain amides of Gln21 and Gly22, and Nepsilon2 of Gln21, and partly form a hydrogen or an ionic bond withNepsilon2 of His85. The nitrogen atom of amino group of L-phosphoserine forms a hydrogen or an ionic bond with oxygen atoms of the side-chain carboxyl group of Glu82, and forms hydrogen bonds with Nepsilon2 of His85 and Ogamma1 of Thr15 [Hydrogenobacter thermophilus]
KM (mM): 1.5 L-phosphoserine pH 8.0, 22°C, wild-type [Hydrogenobacter thermophilus]; 3.3 L-phosphoserine pH 8.0, 22°C, mutant delI211 [Hydrogenobacter thermophilus]; 15.2 L-phosphoserine pH 8.0, 22°C, mutant delVal2-I211 [Hydrogenobacter thermophilus]; 20 L-phosphoserine above 20 mM, pH 8.0, 22°C, mutant H85A [Hydrogenobacter thermophilus]
kcat/KM (1/mM/s): 0.24 L-phosphoserine pH 8.0, 22°C, mutant delVal2-I211 [Hydrogenobacter thermophilus]; 2 L-phosphoserine pH 8.0, 22°C, mutant delI211 [Hydrogenobacter thermophilus]; 98 L-phosphoserine pH 8.0, 22°C, wild-type [Hydrogenobacter thermophilus]

Arora, G.; Tiwari, P.; Mandal, R.S.; Gupta, A.; Sharma, D.; Saha, S.; Singh, R. High throughput screen identifies small molecule inhibitors specific for Mycobacterium tuberculosis phosphoserine phosphatase (2014), J. Biol. Chem., 289, 25149-25165.
Organisms: Mycobacterium tuberculosis, Mycobacterium tuberculosis ATCC 25618
Protein: serB2 (O53289) (isoform SerB2) [Mycobacterium tuberculosis, Mycobacterium tuberculosis ATCC 25618]
Substrates and products: no substrate: O-phospho-L-threonine [Mycobacterium tuberculosis, Mycobacterium tuberculosis ATCC 25618]; O-phospho-L-serine + H2O -> L-serine + phosphate [Mycobacterium tuberculosis, Mycobacterium tuberculosis ATCC 25618]
Metals and ions: Mg2+ (optimum activity upon inclusion of 5 mM Mg2+ or Mn2+ ions in the assay buffer) [Mycobacterium tuberculosis]; Mn2+ (optimum activity upon inclusion of 5 mM Mg2+ or Mn2+ ions in the assay buffer) [Mycobacterium tuberculosis]
Activators (+): Triton X-100 (presence of 0.01% Triton X-100 enhances isoform SerB2 activity by 15-20%) [Mycobacterium tuberculosis]
Inhibitors (-): Clorobiocin (displays bactericidal activity and kills intracellular bacteria in a dose-dependent manner, highly specific in the ability to inhibit isoform SerB2 in comparison with human phosphoserine phosphatase) [Mycobacterium tuberculosis]; DL-2-amino-3-phosphonopropionic acid [Mycobacterium tuberculosis]; rosaniline (displays bactericidal activity and kills intracellular bacteria in a dose-dependent manner) [Mycobacterium tuberculosis]; sodium orthovanadate [Mycobacterium tuberculosis]; Zn2+ [Mycobacterium tuberculosis]
IC50: 0.0168 mM for Clorobiocin (pH 7.4, 37°C) [Mycobacterium tuberculosis]; 0.0315 mM for rosaniline (pH 7.4, 37°C) [Mycobacterium tuberculosis]; 0.458 mM for sodium orthovanadate (pH 7.4, 37°C) [Mycobacterium tuberculosis]; 0.67 mM for DL-2-amino-3-phosphonopropionic acid (pH 7.4, 37°C) [Mycobacterium tuberculosis]
KM: 0.0927 mM for O-phospho-L-serine (pH 7.4, 37°C) [Mycobacterium tuberculosis]
kcat: 0.15 s-1 for O-phospho-L-serine (pH 7.4, 37°C) [Mycobacterium tuberculosis]
kcat/KM: 0.00159 mM-1 s-1 for O-phospho-L-serine (pH 7.4, 37°C) [Mycobacterium tuberculosis]
Variants: D185G (complete loss of activity) [Mycobacterium tuberculosis]; D341G (about 10% residual activity, no change in secondary structure compared to wild-type) [Mycobacterium tuberculosis]; K318E (complete loss of activity) [Mycobacterium tuberculosis]; S188A (activity similar to wild-type) [Mycobacterium tuberculosis]; S273A (about 30% residual activity, no change in secondary structure compared to wild-type) [Mycobacterium tuberculosis]; V186Q (about 55% residual activity) [Mycobacterium tuberculosis]
Subunits: x * 45000, SDS-PAGE, His-tagged recombinant protein [Mycobacterium tuberculosis]
Molecular weight: 45000 Da (x * 45000, SDS-PAGE, His-tagged recombinant protein) [Mycobacterium tuberculosis]
pH optimum: 7.5 [Mycobacterium tuberculosis]
Crystal structure: construction of a homology model and molecular docking of O-phospho-L-serine. Residues Asp185, Ser273, Lys-318, and Asp-341 are part of the substrate binding pocket. Val186 and Ser188 might also interact with O-phospho-L-serine [Mycobacterium tuberculosis]
Cloning: expression in Eschericia coli [Mycobacterium tuberculosis]
Application: analysis (development of a malachite green-based high throughput assay system to identify isoform SerB2 inhibitors) [Mycobacterium tuberculosis]
Names used: SerB2 [Mycobacterium tuberculosis]